MNXR145292: Isoleucyl-tRNA synthetase

Reaction: diphosphate (MNXM11) + AMP (MNXM728294) + L-Isoleucyl-tRNA(Ile) (MNXM741224) = ATP (MNXM3) + L-isoleucine (MNXM728337) + a tRNAIle (MNXM90879)
Not balanced or not checked.
Compounds:
- diphosphate (MNXM11; chebi:33019), HO7P2, charge -3, SMILES [H]OP(=O)([O-])OP(=O)([O-])[O-]
- AMP (MNXM728294; chebi:456215), C10H12N5O7P, charge -2, SMILES NC1=NC=NC2=C1N=CN2[C@@H]1O[C@H](COP(=O)([O-])[O-])[C@@H](O)[C@H]1O
- L-Isoleucyl-tRNA(Ile) (MNXM741224; biggM:iletrna), C16H24N6O4*, charge 1, SMILES [*]CC1OC(N2C=NC3=C2N=CN=C3N)C(OC(=O)C([NH3+])C(C)CC)C1O
- ATP (MNXM3; chebi:30616), C10H12N5O13P3, charge -4, SMILES NC1=NC=NC2=C1N=CN2[C@@H]1O[C@H](COP(=O)([O-])OP(=O)([O-])OP(=O)([O-])[O-])[C@@H](O)[C@H]1O
- L-isoleucine (MNXM728337; chebi:58045), C6H13NO2, charge 0, SMILES CC[C@H](C)[C@H]([NH3+])C(=O)[O-]
- a tRNAIle (MNXM90879; metacycM:ILE-tRNAs), C28H34N11O21P3*, charge -3, SMILES [*]OP(=O)([O-])OC[C@H]1O[C@@H](N2C=CC(N)=NC2=O)[C@H](O)[C@@H]1OP(=O)([O-])OC[C@H]1O[C@@H](N2C=CC(N)=NC2=O)[C@H](O)[C@@H]1OP(=O)([O-])OC[C@H]1O[C@@H](N2C=NC3=C(N)N=CN=C32)[C@H](O)[C@@H]1O
EC numbers: 6.1.1.5 (isoleucine--tRNA ligase)

The same reaction in each source database:
- BiGG ILETRS (Isoleucyl-tRNA synthetase): AMP C10H12N5O7P + L-Isoleucyl-tRNA(Ile) + Diphosphate = ATP C10H12N5O13P3 + L-Isoleucine + TRNA(Ile)
- BiGG ILETRS_1 (Isoleucyl tRNA synthetase): AMP C10H12N5O7P + H+ + L-Isoleucyl-tRNA(Ile) + Diphosphate = ATP C10H12N5O13P3 + L-Isoleucine + TRNA(Ile)
- BiGG ILETRSm (Isoleucyl tRNA synthetase mitochondrial): AMP C10H12N5O7P + L-Isoleucyl-tRNA(Ile) + Diphosphate = ATP C10H12N5O13P3 + L-Isoleucine + TRNA(Ile)
